EC 6.2.1.42: 3-oxocholest-4-en-26-oate--CoA ligase

Class: Ligases (EC 6.-.-.-) > Forming carbon-sulfur bonds (EC 6.2.-.-) > Acid--thiol ligases (EC 6.2.1.-)
Reaction catalysed:
- (25S)-3-oxocholest-4-en-26-oate + ATP + CoA = (25S)-3-oxocholest-4-en-26-oyl-CoA + AMP + diphosphate
Rhea reactions: (25S)-3-oxocholest-4-en-26-oate + ATP + CoA = (25S)-3-oxocholest-4-en-26-oyl-CoA + AMP + diphosphate (RHEA:29291)
Comments:
- The enzyme, characterized from actinobacterium Mycobacterium tuberculosis, catalyzes a step in the degradation of cholesterol.
- It is responsible for the activation of the C8 side chain.
- 3beta-hydroxycholest-5-en-26-oate can also be used as substrate.
Pathways recorded on its proteins:
- Steroid metabolism; cholesterol metabolism (6)
- Lipid metabolism; fatty acid biosynthesis (5)

Swiss-Prot proteins (6 in 6 organisms):
- Mycobacterium bovis (strain ATCC BAA-935 / AF2122/97): fadD19 (Q7TWB7)
- Mycobacterium marinum (strain ATCC BAA-535 / M): fadD19 (B2HI05)
- Mycobacterium tuberculosis (strain ATCC 25618 / H37Rv): fadD19 (P9WQ51)
- Mycobacterium tuberculosis (strain CDC 1551 / Oshkosh): fadD19 (P9WQ50)
- Mycolicibacterium smegmatis (strain ATCC 700084 / mc(2)155) (Mycobacterium smegmatis): fadD19 (A0R4Q2)
- Rhodococcus rhodochrous: fadD19 (E3UUE6)
